YNCQ0011W (SGD:S000007329)
GO-CAM causal activity model. Organism: Saccharomyces cerevisiae S288C.

Annotated activities:
- YNCQ0011W acts in mitochondrial translational elongation [curator inference: PMID 9023104]
- YNCQ0011W has triplet codon-amino acid adaptor activity [match to sequence model: PMID 9023104]
Other statements:
- YNCQ0011W (located in mitochondrion) [curator inference: PMID 9023104]